A compound

Properties:
- Formula: C23H28O10
- Exact mass: 464.1682
- Mol weight: 464.4624

This compound is 1-(2-Hydroxy-3,4,5,6-tetramethoxyphenyl)-3-(2,3,4,6-tetramethoxyphenyl)-2-propen-1-one.
KEGG compound C14895

Cross-references:
- PubChem: 17395893
- ChEBI: 79422
- NIKKAJI: J2.790.398C
